Subunit: NONO
Organism: Homo sapiens

Complexes listed under this subunit:
- NONO-PSPC1 RNA-binding complex: NONO, PSPC1 [ComplexPortal, PDB, hu.MAP3; PMID 22416126, 14755292, 35886974; PDB:3sde]
- NONO RNA-binding homodimer: NONO x12 [ComplexPortal, PDB; PMID 22416126, 14755292, 35886974, 27303796; PDB:5IFM, PDB:5ifm]